Pathway figure: The cytidine-5′-diphosphocholine (CDP-choline) pathway of enzymatic synthesis of phosphatidylcholine
Paper: Neuroprotective Properties of Citicoline: Facts, Doubts and Unresolved Issues. Pawel Grieb. CNS Drugs. 2014;28(3):185-193. PMC3933742, F1

Caption: The cytidine-5′-diphosphocholine (CDP-choline) pathway of enzymatic synthesis of phosphatidylcholine. ADP adenosine diphosphate, ATP adenosine triphosphate, CCT choline phosphate cytidilyltransferase, CK cytidine kinase, CMP cytidine monophosphate, CPT CDP-choline:1,2-diacylglycerol choline phosphotransferase, CTP cytidine triphosphate, DAG 1,2-dicacylglycerol, PC phosphatidylcholine, PP i pyrophosphate
